Pathway figure: Graphical representation of the current working hypothesis regarding anticancer mechanisms induced by paclitaxel targeting multiple signaling pathways in CHMm cells
Paper: Paclitaxel suppresses proliferation and induces apoptosis through regulation of ROS and the AKT/MAPK signaling pathway in canine mammary gland tumor cells. Xiaoli Ren, et al. Mol Med Rep. 2018 Jun;17(6):8289-8299. PMC5984005, F6

Caption: Graphical representation of the current working hypothesis regarding anticancer mechanisms induced by paclitaxel targeting multiple signaling pathways in CHMm cells. P, phospho; PI3K, phosphatidylinositol-4,5-bisphosphate 3-kinase; AKT, RAC-α serine/threonine-protein kinase; P70S6K, ribosomal protein S6 kinase; P90RSK, 90 kDa ribosomal protein S6 kinase 1; ROS, reactive oxygen species; NAC, N-acetyl-L-cysteine; Bax, apoptosis regulator BAX; Cyt c, cytochrome c; Bcl-2, apoptosis regulator Bcl-2; p53, tumor protein 53.
